Ortholog: TSPY-like 4
KEGG ortholog K11287
Symbol: TSPYL4

## Functional classification
  KEGG Orthology (KO) > Brite Hierarchies > Protein families: genetic information processing > Chromosome and associated proteins
  Chromosome and associated proteins > Eukaryotic type > Nucleosome assembly factors > Histone chaperones > NAPs (Nucleosome assembly proteins)

## Genes in model organisms
  Homo sapiens (human): TSPYL4
  Mus musculus (house mouse): Tspyl4
  Rattus norvegicus (rat): Tspyl4

## References
  Kim TY et al. Epigenomic profiling reveals novel and frequent targets of aberrant DNA methylation-mediated silencing in malignant glioma. Cancer Res 66:7490-501 (2006) PMID:16885346
